dyrk1aa (ZFIN:ZDB-GENE-050302-29)
GO-CAM causal activity model. Organism: Danio rerio.

Annotated activities:
- dyrk1aa acts causally upstream of or within angiogenesis [PMID 31043432]
- dyrk1aa acts causally upstream of or within brain development [PMID 29021890]